Ubxn2a (MGI:MGI:2442310)
Organism: Mus musculus
Type: Gene Ontology causal activity model

Annotated activities:
- Ubxn2a has acetylcholine receptor binding; input Chrna4 [PMID 19474315]
- Ubxn2a has acetylcholine receptor binding; input Chrna3 [PMID 19474315]
- Ubxn2a acts causally upstream of or within regulation of protein ubiquitination [PMID 19474315]
- Ubxn2a acts causally upstream of or within regulation of protein catabolic process [PMID 19474315]
- Ubxn2a acts causally upstream of or within cellular response to leukemia inhibitory factor [PMID 20439489]
- Ubxn2a acts causally upstream of or within regulation of gene expression [PMID 19474315]
Other statements:
- Ubxn2a (located in cis-Golgi network) [PMID 19474315]
- Ubxn2a (located in cytosol) [PMID 19474315]
- Ubxn2a (located in endoplasmic reticulum) [PMID 19474315]